COX15 (Homo sapiens): relations recorded in HumanCyc
These relations were computed from reaction records, so a cited paper may support only one of the underlying steps.

COX15 catalyses a step that follows the step catalysed by CH25H [PMID 9852097, 12474143]; COQ7 [PMID 10501970, 12474143]; COX10 [PMID 8078902, 9177788, 9878253, 12474143, 12928484, 15235026 and 2 more]; DIO1 [PMID 12474143]; DIO2 [PMID 10403186, 11108274, 12474143, 12586771, 18339710, 18821722]; DIO3 [PMID 7593630, 12474143, 12586771, 12746313, 18339710, 18821722]; MOCOS [PMID 12474143]; MOCS1 [PMID 12474143]; PTGS1 [PMID 1907252, 12474143]; PTGS2 [PMID 7568157, 12391014, 12474143, 15753205, 16373578]; SCLY [PMID 12474143]; TYR [PMID 11171088, 12474143]; TYRP1 [PMID 12474143].
COX15 catalyses a step that precedes the step catalysed by CH25H [PMID 9852097, 12474143]; COQ7 [PMID 10501970, 12474143]; DIO1 [PMID 12474143]; DIO2 [PMID 10403186, 11108274, 12474143, 12586771, 18339710, 18821722]; DIO3 [PMID 7593630, 12474143, 12586771, 12746313, 18339710, 18821722]; MOCOS [PMID 12474143]; MOCS1 [PMID 12474143]; PTGS1 [PMID 1907252, 12474143]; PTGS2 [PMID 7568157, 12391014, 12474143, 15753205, 16373578]; SCLY [PMID 12474143]; TYR [PMID 11171088, 12474143]; TYRP1 [PMID 12474143].
COX15 controls consumption of acceptor [PMID 12474143]; ferroheme o(2-) [PMID 9878253, 12474143, 15235026, 15863660, 34428995].
COX15 controls production of ferroheme a [PMID 12474143]; hydrogen donor [PMID 9878253, 12474143, 15235026, 15863660, 34428995].